CFTR (CF transmembrane conductance regulator) mutation classes
Transcriptomic and Proteostasis Networks of CFTR and the Development of Small Molecule Modulators for the Treatment of Cystic Fibrosis Lung Disease. Matthew D. Strub, et al. Genes (Basel). 2020 May;11(5):546. PMC7288469, F1

Schematic representation of CFTR (CF transmembrane conductance regulator) mutation classes. The top panels briefly illustrate CFTR trafficking along its proteostasis pathway and how protein maturation is disrupted by mutations. The middle panels list the mutation class, while the bottom panels briefly describe the defect(s) associated with each class. Adapted from [].
